Reactions and enzymes of one metabolic pathway
1. (-)-jasmonate + NADPH + H+ + O2 = trans-12-hydroxyjasmonate + NADP+ + H2O
   enzyme: jasmonic acid 12-hydroxylase (EC 1.14.13.228)
   note: natural substrates
   ids: MetaCyc RXN-10450; BRENDA BR51803
2. UDP-alpha-D-glucose + trans-tuberonate = trans-tuberonate glucoside + UDP + H+
   enzyme:  (EC 2.4.1)
   note: natural substrates
   ids: MetaCyc RXN-10690
Gene names in square brackets are Swiss-Prot proteins with that EC number.

Pathway: tuberonate glucoside biosynthesis (MetaCyc pathway; reactions matched in BKMS-react)